MNXR116638: RXN-10999.c

Reaction: acetyl-CoA + H(+) + N-hydroxycadaverine = N-hydroxy-N-acetylcadaverine + CoA
Mass and charge balanced.
Compounds:
- acetyl-CoA (MNXM1104266; chebi:57288), C23H34N7O17P3S, charge -4, SMILES CC(=O)SCCNC(=O)CCNC(=O)[C@H](O)C(C)(C)COP(=O)([O-])OP(=O)([O-])OC[C@H]1O[C@@H](N2C=NC3=C2N=CN=C3N)[C@H](O)[C@@H]1OP(=O)([O-])[O-]
- H(+) (MNXM1; mnx:PROTON), H, charge 1, SMILES [H+]
- N-hydroxycadaverine (MNXM8919; chebi:50440), C5H14N2O, charge 0, SMILES NCCCCCNO
- N-hydroxy-N-acetylcadaverine (MNXM12397; metacycM:CPD-11959), C7H17N2O2, charge 1, SMILES CC(=O)N(O)CCCCC[NH3+]
- CoA (MNXM727276; chebi:57287), C21H32N7O16P3S, charge -4, SMILES CC(C)(COP(=O)([O-])OP(=O)([O-])OC[C@H]1O[C@@H](N2C=NC3=C2N=CN=C3N)[C@H](O)[C@@H]1OP(=O)([O-])[O-])[C@@H](O)C(=O)NCCC(=O)NCCS

The same reaction in each source database:
- MetaCyc RXN-10999: N-hydroxycadaverine + acetyl-CoA => N-hydroxy-N-acetylcadaverine + coenzyme A
- ModelSEED rxn21298 (RXN-10999.c): Acetyl-CoA + 1-amino-5-hydroxyaminopentane = CoA + N-(5-aminopentyl)-N-hydroxyacetamide
